Relations of Homo sapiens TRHDE in Recon X, through Pathway Commons
These relations were computed from reaction records, so a cited paper may support only one of the underlying steps.

TRHDE catalyses a step that follows the step catalysed by AMT [PMID 6137189, 10491199]; GGCT [PMID 2570694, 10491199].
TRHDE catalyses a step that precedes the step catalysed by OPLAH [PMID 9751079, 10491199].
TRHDE controls consumption of 5-oxoprolinate [PMID 10491199]; protirelin [PMID 10491199].
TRHDE controls production of 5-oxoprolinate [PMID 10491199]; protirelin [PMID 10491199].